Automatic matches of the figure's words to Homo sapiens gene names (unchecked): BDNF, NPTX2, FGF2, PTGDS

Caption: Critical molecules involved in neuron–OPC interactions. (a) OPCs receive glutamatergic signals via AMPA, NMDA and kainate receptors (KAR), and GABAergic input through GABAA and GABAB receptors on their postsynaptic membranes, with these interactions occurring throughout various brain regions. Moreover, neuronal activity can also modulate OPCs through the BDNF-TrkB pathway. (b) OPCs regulate neuronal function by releasing TWEAK, FGF2, NPTX2, PTGDS, and the cleaved ectodomain of the NG2 protein
Paper: Current states in understanding oligodendroglia-mediated neurological issues in neurofibromatosis type 1 (NF1). Benjamin E Aghoghovwia, et al. Acta Neuropathol Commun. 2025;13(NA). PMC12482478, F3
Pathway figure: Critical molecules involved in neuron–OPC interactions
